EC 3.4.24.18: meprin A (BRENDA) (part 1 of 5)

Protein in Mus musculus: studied in [Beynon 1981, Butler 1987, Dumermuth 1991, Marchand 1994, Wolz 1994, Marchand 1995, Mathew 2005, Hengst 2004, Bylander 2007, Herzog 2009, Gao 2009, Gao 2010, Kaushal 2013, Bao 2013, Niyitegeka 2015, Broder 2013a, Hirano 2012, Keiffer 2014, Prox 2015, Broder 2013b]; meprin A, from male BALB/c [Barnes 1989]; male ICR [Kounnas 1991]; random bred ICR and at least 35 inbred, recombinant and congenic strains [Wolz 1995]; mouse [Doll 2002, Kadowaki 2000, Ishmael 2001, Villa 2003]; mouse, strain ICR and C3H/He [Bertenshaw 2001]; expression in HEK-293 cell [Ishmael 2006]; Mep1a (P28825) [Banerjee 2009, Chaudhuri 2018, Sato 2015]
Natural substrates and products in Mus musculus: cleaves growth factors, extracellular matrix proteins, and biological active peptides [Ishmael 2001]; alpha-melanocyte-stimulating hormone + H2O -> ? [Kaushal 2013]; angiotensin I + H2O -> ? [Kaushal 2013]; angiotensin II + H2O -> ? (in mouse kidney) [Kaushal 2013]; bombesin + H2O -> ? [Kaushal 2013]; bradykinin + H2O -> ? [Kaushal 2013]; bradykinin + H2O -> ? (in mouse kidney) [Kaushal 2013]; CCK8NH2 + H2O -> L-Asp-L-Tyr-L-Met-Gly-L-Trp-L-Met + L-Asp-L-Phe [Kaushal 2013]; cerulein + H2O -> ? [Kaushal 2013]; gastrin-releasing peptide-(14-27) + H2O -> ? [Kaushal 2013]; Glucagon + H2O -> ? [Kaushal 2013]; insulin + H2O -> ? (in mouse kidney) [Kaushal 2013]; luteinizing-hormone-releasing hormone + H2O -> ? [Kaushal 2013]; the enzyme is capable of hydrolyzing and processing a large number of substrates, including extracellular matrix proteins, cytokines, adherens junction proteins, hormones, bioactive peptides, and cell surface proteins [Kaushal 2013]; neuropeptide Y + H2O -> ? [Kaushal 2013]; neurotensin + H2O -> ? [Kaushal 2013]; parathyroid hormone fragment 13-34 + H2O -> ? [Kaushal 2013]; Secretin + H2O -> ? [Kaushal 2013]; Substance P + H2O -> ? [Kaushal 2013]; valosin + H2O -> ? [Kaushal 2013]; Vasoactive intestinal peptide + H2O -> ? [Kaushal 2013]; no activity with claudin-4 in MDCK cells [Bao 2013]; occludin + H2O -> ? (in MDCK cells) [Bao 2013]; protein kinase A + H2O -> ? (the enzyme cleaves at defined sites, isoform-specific interactions between the catalytic subunit of PKA (PKA C) and meprins, overview) [Niyitegeka 2015]; E-cadherin + H2O -> ? (an extracellular matrix-related substrate) [Prox 2015]; fibrillar procollagen type I + H2O -> fibrillar collagen type I + fibrillar collagen type I propeptide (the enzyme is capable of cleaving off the globular C- and N-terminal prodomains of fibrillar collagen type I and type III. Cleavage sites are at positions YYRA1218-/-1219DDAN and VRDR1227/-1228DLEV for the alpha1(I) chain, and additionally GGGY1108-/-1109DFGY for alpha2(I). For the N-terminal propeptide SYGY166-/-167DEKS (alpha1(I)) and AAQY81-/-82DGKG (alpha2(I)) are identified as meprin cleavage sites) [Prox 2015]; fibrillar procollagen type III + H2O -> fibrillar collagen type III + fibrillar collagen type I propeptide (the enzyme is capable of cleaving off the globular C- and N-terminal prodomains of fibrillar collagen type I and type III) [Prox 2015]; Fibronectin + H2O -> ? (an extracellular matrix-related substrate) [Prox 2015]
Natural substrates and products in Mus musculus: MMP1 protein + H2O -> ? (an extracellular matrix-related substrate) [Prox 2015]; Muc2 protein + H2O -> ? (an extracellular matrix-related substrate) [Prox 2015]; nidogen 1 + H2O -> ? (an extracellular matrix-related substrate) [Prox 2015]; tenascin-C + H2O -> ? (an extracellular matrix-related substrate) [Prox 2015]; procollagen I + H2O -> collagen I + propeptide of collagen III (meprin alpha removes both the C- and N-propeptides of type I procollagen, subsequently releasing fibril-forming mature collagen molecules. The C-terminal cleavage sites in the proalpha1(I) chain generated by the enzyme is identified as Ala1218/Asp1219, identical to the BMP-1 cleavage site, and also Arg1227/Asp1228, nine residues C-terminal to the BMP-1 cleavage site) [Broder 2013b]; Reelin + H2O -> ? (Reelin is a secreted glycoprotein whose function is regulated by proteolysis) [Sato 2015]
Substrates and products in Mus musculus: Aldolase + H2O -> ? [Beynon 1981]; azocasein + H2O -> fragments of azocasein [Beynon 1981, Butler 1987, Kounnas 1991, Wolz 1994]; Azocoll + H2O -> ? (poor substrate) [Beynon 1981]; Benzyloxycarbonyl-Phe-Arg 4-methylcoumarin 7-amide + H2O -> ? [Beynon 1981]; casein + H2O -> ? [Beynon 1981]; Hemoglobin + H2O -> ? (poor substrate) [Beynon 1981]; L-Leu 2-naphthylamide + H2O -> ? [Beynon 1981]; little or no activity towards benzoylarginine 2-naphthylamide, benzoylglycylarginine, benzyloxycarbonyl-Glu-Tyr, acetyl-Phe 2-naphthylester [Beynon 1981]; angiotensin II + H2O -> Asp-Arg-Val-Tyr + Ile-His-Pro-Phe (poor substrate) [Butler 1987]; angiotensin II + H2O -> Asp-Arg-Val-Tyr + Ile-His-Pro-Phe (cleavage site: Tyr-Ile) [Butler 1987, Wolz 1995]; angiotensin II + H2O -> Asp-Arg-Val-Tyr + Ile-His-Pro-Phe (i.e. Asp-Arg-Val-Tyr-Ile-His-Pro-Phe) [Butler 1987, Wolz 1995]; bradykinin + H2O -> Arg-Pro-Pro-Gly + Phe-Ser-Pro-Phe-Arg (one cleavage site: Phe-Ser) [Butler 1987, Wolz 1994]; Insulin B-chain + H2O -> Hydrolyzed insulin B-chain (the others are Leu6-Cys(SO3-)7, Ala14-Leu15, Gly8-Ser9, His10-Leu11, Leu15-Tyr16, His5-Leu6 and Leu17-Val18; product: 13 different peptide fragments) [Butler 1987]; Insulin B-chain + H2O -> Hydrolyzed insulin B-chain (oxidized form; product: 13 different peptide fragments) [Butler 1987]; no hydrolysis of Leu 4-nitroanilide, benzoyl-Arg-4-nitroanilide, succinyl-Ala 4-nitroanilide, Arg 4-methylcoumarinin 7-amide, benzoyl-Phe-Val-Arg 4-methylcoumarin 7-amide, Gly-Gly-Phe-Leu, Tyr-Gly-Gly-Phe-Leu, Tyr-Gly-Gly-Phe-Met, Leu-Arg-Arg-Ala-Ser-Leu-Gly, Ala-Phe-Pro-Leu-Gly-Phe, benzoyl-Phe-Val-Arg [Butler 1987]; hydrolyzes peptides of at least 8 amino acids and prefers peptide bonds flanked by hydrophobic or neutral amino acid residues although hydrolysis is not limited to these bonds [Butler 1987]; azocasein + H2O -> fragments of azocasein (better substrate for mouse enzyme than for rat enzyme) [Barnes 1989]; Insulin B-chain + H2O -> Hydrolyzed insulin B-chain [Barnes 1989]; bradykinin + H2O -> Arg-Pro-Pro-Gly + Phe-Ser-Pro-Phe-Arg [Kounnas 1991, Wolz 1995]; Insulin B-chain + H2O -> Hydrolyzed insulin B-chain (prevalent cleavage sites are Gly20-Glu21, Phe24-Phe25 and Phe25-Tyr26; product: 15 different peptide fragments) [Kounnas 1991]; Insulin B-chain + H2O -> Hydrolyzed insulin B-chain (10 cleavage sites; product: 15 different peptide fragments) [Kounnas 1991]; Insulin B-chain + H2O -> Hydrolyzed insulin B-chain (oxidized form; product: 15 different peptide fragments) [Kounnas 1991]
Substrates and products in Mus musculus: Tyr-Leu-Val-Cys(SO3-)-Gly-Glu-Arg-Gly + H2O -> ? (synthetic peptide derived from insulin B-chain) [Kounnas 1991]; 2-aminobenzoyl-Arg-Gly-Pro-Phe-Ser-Pro-(4-nitro)Phe-Arg + H2O -> 2-aminobenzoyl-Arg-Gly-Pro-Phe + Ser-Pro-(4-nitro)Phe-Arg (fluorogenic bradykinin analog substrate, cleavage site: Phe-Ser) [Wolz 1994, Wolz 1995]; 2-aminobenzoyl-Arg-Hyp-Gly-Phe-Ser-Pro-(4-nitro)Phe-Arg + H2O -> 2-aminobenzoyl-Arg-Hyp-Gly-Phe + Ser-Pro-(4-nitro)Phe-Arg (fluorogenic bradykinin analog substrate, cleavage site: Phe-Ser) [Wolz 1994, Wolz 1995]; 2-aminobenzoyl-Arg-Pro-Gly-Ala-Ser-Pro-(4-nitro)Phe-Arg + H2O -> 2-aminobenzoyl-Arg-Pro-Gly-Ala + Ser-Pro-(4-nitro)Phe-Arg (fluorogenic bradykinin analog substrate, cleavage site: Ala-Ser) [Wolz 1994, Wolz 1995]; 2-aminobenzoyl-Arg-Pro-Gly-Glu-Ser-Pro-(4-nitro)Phe-Arg + H2O -> 2-aminobenzoyl-Arg-Pro-Gly-Glu + Ser-Pro-(4-nitro)Phe-Arg (fluorogenic bradykinin analog substrate, cleavage site: Glu-Ser) [Wolz 1994, Wolz 1995]; 2-aminobenzoyl-Arg-Pro-Gly-Leu-Ser-Pro-(4-nitro)Phe-Arg + H2O -> 2-aminobenzoyl-Arg-Pro-Gly-Leu + Ser-Pro-(4-nitro)Phe-Arg (fluorogenic bradykinin analog substrate, cleavage sites: Leu-Ser (major site) and Gly-Leu; product: major products) [Wolz 1994, Wolz 1995]; 2-aminobenzoyl-Arg-Pro-Gly-Lys-Ser-Pro-(4-nitro)Phe-Arg + H2O -> 2-aminobenzoyl-Arg-Pro-Gly + Lys-Ser-Pro-(4-nitro)Phe-Arg (fluorogenic bradykinin analog substrate, cleavage sites: Gly-Lys (major site) and Lys-Ser; product: major products) [Wolz 1994, Wolz 1995]; 2-aminobenzoyl-Arg-Pro-Ile-Phe-Ser-Pro-(4-nitro)Phe-Arg + H2O -> 2-aminobenzoyl-Arg-Pro-Ile-Phe + Ser-Pro-(4-nitro)Phe-Arg (fluorogenic bradykinin analog substrates, cleavage site: Phe-Ser) [Wolz 1994, Wolz 1995]; Arg-Pro-Pro-Gly-(4-nitro)Phe-Ala-Pro-Phe-Arg + H2O -> Arg-Pro-Pro-Gly-(4-nitro)Phe + Ala-Pro-Phe-Arg (chromogenic bradykinin analog) [Wolz 1994, Wolz 1995]; Arg-Pro-Pro-Gly-(4-nitro)Phe-Arg-Pro-Phe-Arg + H2O -> Arg-Pro-Pro-Gly-(4-nitro)Phe + Arg-Pro-Phe-Arg (chromogenic bradykinin analog) [Wolz 1994, Wolz 1995]; Arg-Pro-Pro-Gly-(4-nitro)Phe-Lys-Pro-Phe-Arg + H2O -> Arg-Pro-Pro-Gly-(4-nitro)Phe + Lys-Pro-Phe-Arg (chromogenic bradykinin analog) [Wolz 1994, Wolz 1995]; Arg-Pro-Pro-Gly-(4-nitro)Phe-Phe-Pro-Phe-Arg + H2O -> Arg-Pro-Pro-Gly-(4-nitro)Phe + Phe-Pro-Phe-Arg (chromogenic bradykinin analog) [Wolz 1994, Wolz 1995]; Arg-Pro-Pro-Gly-(4-nitro)Phe-Ser-Pro-Phe-Arg + H2O -> Arg-Pro-Pro-Gly-(4-nitro)Phe + Ser-Pro-Phe-Arg (i.e. nitrobradykinin, chromogenic bradykinin analog) [Wolz 1994, Wolz 1995]
Substrates and products in Mus musculus: Succinyl-Ala-Ala-Ala 4-nitroanilide + H2O -> ? (arylamidolysis) [Wolz 1994]; alpha-melanocyte stimulating hormone + H2O -> ? (i.e. acetyl-Ser-Tyr-Ser-Met-Gly-His-Phe-Arg-Trp-Gly-Lys-Pro-Val, cleavage sites: Ser-Met, Gly-Lys, mouse) [Wolz 1995]; angiotensin I + H2O -> Asp-Arg-Val-Tyr + Ile-His-Pro-Phe + Ile-His-Pro-Phe-His-Leu (i.e. Asp-Arg-Val-Tyr-Ile-His-Pro-Phe-His-Leu, cleavage site: Tyr-Ile) [Wolz 1995]; angiotensin III + H2O -> Arg-Val-Tyr + Ile-His-Pro-Phe (i.e. Arg-Val-Tyr-Ile-His-Pro-Phe, cleavage site: Tyr-Ile) [Wolz 1995]; azocasein + H2O -> fragments of azocasein (excellent substrate for mouse, poorer substrate for rat and human enzymes) [Wolz 1995]; Gonadotropin + H2O -> ? (mouse) [Wolz 1995]; Insulin B-chain + H2O -> Hydrolyzed insulin B-chain (prevalent cleavage sites are Gly20-Glu21, Phe24-Phe25 and Phe25-Tyr26) [Wolz 1995]; Insulin B-chain + H2O -> Hydrolyzed insulin B-chain (10 cleavage sites) [Wolz 1995]; Insulin B-chain + H2O -> Hydrolyzed insulin B-chain (7 major and 3 minor sites) [Wolz 1995]; Insulin B-chain + H2O -> Hydrolyzed insulin B-chain (oxidized form) [Wolz 1995]; neurotensin + H2O -> ? (i.e. pyro-Glu-Leu-Tyr-Glu-Asn-Lys-Pro-Arg-Arg-Pro-Tyr-Ile-Leu, mouse, rat, cleavage sites: Glu-Asn, Asn-Lys) [Wolz 1995]; [Met5]enkephalin-Arg6-Phe7 + H2O -> ? [Wolz 1995]; 2-aminobenzoyl-RPPGFSPFRK-(dinitrophenyl)-G + H2O -> ? (fluorogenic bradykinin analog substrate) [Doll 2002]; bradykinin + H2O -> ? [Doll 2002, Bylander 2007]; alpha-melanocyte stimulating hormone + H2O -> ? (peptide of the gastrointestinal tract) [Bertenshaw 2001]; angiotensin I + H2O -> ? (peptide of the gastrointestinal tract) [Bertenshaw 2001]; bombesin + H2O -> ? (peptide of the gastrointestinal tract) [Bertenshaw 2001]; bradykinin + H2O -> ? (peptide of the gastrointestinal tract) [Bertenshaw 2001]; cerulein + H2O -> ? (peptide of the gastrointestinal tract) [Bertenshaw 2001]; collagen I + H2O -> ? [Bertenshaw 2001]; Collagen IV + H2O -> ? [Bertenshaw 2001]; Fibronectin + H2O -> ? [Bertenshaw 2001]; gastri-releasing peptide-(14-27) + H2O -> ? (peptide of the gastrointestinal tract) [Bertenshaw 2001]; Gelatin + H2O -> ? [Bertenshaw 2001]; Glucagon + H2O -> ? (peptide of the gastrointestinal tract) [Bertenshaw 2001]; Laminin + H2O -> ? [Bertenshaw 2001]; luteinizing hormone releasing hormone LHRH + H2O -> ? (peptide of the gastrointestinal tract) [Bertenshaw 2001]; orcokinin, gastrin 17, peptide YY, kinetensin, [Lys8]-vasopressin, somatostatin, kassinin, oxytocin, and alpha-neurokinin are no substrates [Bertenshaw 2001]
Substrates and products in Mus musculus: neuropeptide Y + H2O -> ? (peptide of the gastrointestinal tract) [Bertenshaw 2001]; neurotensin + H2O -> ? (peptide of the gastrointestinal tract) [Bertenshaw 2001]; parathyroid hormone fragment 13-34 + H2O -> ? (peptide of the gastrointestinal tract) [Bertenshaw 2001]; sCCK8NH2 + H2O -> L-Asp-L-Tyr(SO3)-L-Met-Gly-L-Trp-L-Met + L-Asp-L-Phe (peptide of the gastrointestinal tract) [Bertenshaw 2001]; Secretin + H2O -> ? (peptide of the gastrointestinal tract) [Bertenshaw 2001]; Substance P + H2O -> ? (peptide of the gastrointestinal tract) [Bertenshaw 2001]; valosin + H2O -> ? (peptide of the gastrointestinal tract) [Bertenshaw 2001]; Vasoactive intestinal peptide + H2O -> ? (peptide of the gastrointestinal tract) [Bertenshaw 2001]; azocasein + H2O -> ? [Villa 2003, Kaushal 2013]; cholecystokinin 8-sulfate + H2O -> ? [Villa 2003]; gastrin 17 + H2O -> ? (mutant Y199K) [Villa 2003]; orcokinin and gastrin 17 are no substrates [Villa 2003]; alpha-MSH + H2O -> ? [Bylander 2007]; luteinizing hormone releasing hormone LHRH + H2O -> ? [Bylander 2007]; protein GRP + H2O -> ? [Bylander 2007]; protein LHRH + H2O -> ? [Bylander 2007]; protein PTH12-34 + H2O -> ? [Bylander 2007]; Secretin + H2O -> ? [Bylander 2007]; Substance P + H2O -> ? [Bylander 2007]; actin + H2O -> ? (murine homomeric recombinant enzyme) [Kaushal 2013]; alpha-melanocyte-stimulating hormone + H2O -> ? (murine homomeric recombinant enzyme) [Kaushal 2013]; benzoyl-L-tyrosyl-4-aminobenzoic acid + H2O -> ? [Kaushal 2013]; bradykinin + H2O -> ? (murine homomeric recombinant enzyme) [Kaushal 2013]; CCK8 nonsulfated + H2O -> ? (murine homomeric recombinant enzyme) [Kaushal 2013]; gastrin-releasing peptide + H2O -> ? (murine homomeric recombinant enzyme) [Kaushal 2013]; ghrelin + H2O -> ? (murine homomeric recombinant enzyme) [Kaushal 2013]; Glucagon + H2O -> ? (murine homomeric recombinant enzyme) [Kaushal 2013]; luteinizing-hormone-releasing hormone + H2O -> ? (murine homomeric recombinant enzyme) [Kaushal 2013]; neurotensin + H2O -> ? (murine homomeric recombinant enzyme) [Kaushal 2013]; Parathyroid hormone + H2O -> ? (murine homomeric recombinant enzyme) [Kaushal 2013]; Secretin + H2O -> ? (murine homomeric recombinant enzyme) [Kaushal 2013]; Substance P + H2O -> ? (murine homomeric recombinant enzyme) [Kaushal 2013]; villin + H2O -> ? (murine homomeric recombinant enzyme) [Kaushal 2013]; occludin + H2O -> ? (recombinant substrate in micelles and recombinant enzyme, cleavage products of extracellular loop 1 and loop 2 are determined by mass spectrometry, overview. The cleavage site is between Gly100 and Ser101 is on the first extracellular loop of occludin) [Bao 2013]
Substrates and products in Mus musculus: protein kinase A catalytic subunit Cbeta1 + H2O -> ? (the enzyme cleaves at defined sites, cytosolic-enriched kidney proteins from meprin alphabeta double knockout mice, and purified forms of recombinant mouse PKA Calpha, Cbeta1, and Cbeta2, are incubated with activated forms of either homomeric meprinA or meprin B, EC 3.4.24.63, product analysis by mass spectrometry, overview. Meprin A only cleaves PKA Cbeta1) [Niyitegeka 2015]; interleukin-6 + H2O -> ? (recombinant human substrate expressed in an eukaryotic cell line, inactivation) [Keiffer 2014]; interleukin-6 + H2O -> ? (recombinant murine substrate expressed in Escherichia coli, inactivation. The enzyme cleaves 90% of the substrate within 2 h, approximately 50 and 15% of the mIL-6 signal remain after 0.5 and 1 h of incubation with mouse meprin A, fragmentation pattern, overview) [Keiffer 2014]; miniprocollagen alpha1(I) homotrimers + H2O -> ? [Broder 2013b]; procollagen I + H2O -> collagen I + propeptide of collagen III (recombinant human substrate, generation of mature collagen molecules that spontaneously assemble into collagen fibrils) [Broder 2013b]; meprin alpha, but not meprin beta, cleaves Reelin in which Asp2689 is replaced with Lys (Reelin-DK mutant) [Sato 2015]; Reelin + H2O -> ? (cleavage between Ala2688 and Asp2689, the specific cleavage site of Reelin called C-t is located approximately between the sixth and seventh Reelin repeat) [Sato 2015]
Metals and ions in Mus musculus: considerable stimulation of azocasein hydrolysis at ionic strength values up to 0.15-0.2 [Beynon 1981]; Calcium (metalloendopeptidase) [Butler 1987, Wolz 1995]; Calcium (3 mol calcium per mol subunit (atomic absorption spectroscopy)) [Butler 1987, Wolz 1995]; Calcium (tightly bound, no addition of Ca2+ required) [Butler 1987]; Zinc (metalloendopeptidase) [Butler 1987, Kounnas 1991, Wolz 1995]; Zinc (1 mol zinc per mol subunit (atomic absorption spectroscopy)) [Butler 1987, Wolz 1995]; Zinc (tightly bound, no addition of Zn2+ required) [Butler 1987]; Calcium (Ca2+ reactivates inactive apoenzyme) [Wolz 1995]; Cu2+ does not reactivate inactive apoenzyme [Wolz 1995]; Zinc (zinc binding motif) [Wolz 1995]; Zinc (Zn2+ reactivates inactive apoenzyme) [Wolz 1995]; Zn2+ (5 zinc ligands proposed to coordinate zinc at the active site) [Doll 2002]; Zn2+ (zinc metalloendopeptidase) [Kadowaki 2000]; Zn2+ (zinc-metalloendopeptidase) [Villa 2003]; Zn2+ (a neutral metalloendoprotease) [Kaushal 2013]; Zn2+ (a metalloprotease) [Broder 2013a, Prox 2015]; Zn2+ (metalloprotease) [Hirano 2012]; Zn2+ (required, zinc metalloprotease) [Keiffer 2014]; Zn2+ (zinc metalloproteinase) [Chaudhuri 2018]; Zn2+ (a zinc-dependent metalloprotease) [Sato 2015]
Activators (+) in Mus musculus: contrary to meprin B only very little activation by trypsin treatment [Kounnas 1991]; Trypsin (activated by limited trypsin digestion) [Kadowaki 2000]; Trypsin [Villa 2003]
Inhibitors (-) in Mus musculus: 1,10-phenanthroline [Beynon 1981, Kounnas 1991, Wolz 1995]; 2-mercaptoethanol [Beynon 1981, Wolz 1995]; chymostatin [Beynon 1981]; cysteine (not cystine) [Beynon 1981]; dithioerythritol [Beynon 1981]; EDTA [Beynon 1981, Kounnas 1991]; EGTA [Beynon 1981]; GSH (not oxidized form) [Beynon 1981]; diisopropyl phosphofluoridate, p-hydroxymercuribenzoate, phenylmercurisulfonate, antipain, cystine, oxidized glutathione; iodoacetate; leupeptin; no inhibition by phosphoramidon; PMSF, pepstatin [Beynon 1981]; 1,10-phenanthroline (at neutral and alkaline pH-values, reversible by dialysis) [Butler 1987]; EDTA (at neutral and alkaline pH-values, reversible by dialysis) [Butler 1987]; cysteine [Kounnas 1991, Wolz 1995]; iodoacetate; L-trans-epoxysuccinyl-leucylamido-(4-guanidino)-butane (i.e. E-64); no inhibition by phosphoramidon; soybean trypsin inhibitor [Kounnas 1991]; Acetyl-Arg-Pro-Gly-Tyr hydroxamate (kinetics) [Wolz 1994, Wolz 1995]; actinonin (i.e. 3-[[1-[[2-(hydroxymethyl)-1-pyrolidinyl]carbonyl]-2-methylpropyl]carbamoyl]octano hydroxamic acid, strong, kinetics) [Wolz 1994, Wolz 1995]; Arg-Pro-Pro-Gly-(4-nitro)Phe-Glu-Pro-Phe-Arg [Wolz 1994, Wolz 1995]; Hydroxamyl-succinyl-Pro-Phe-Arg (kinetics) [Wolz 1994, Wolz 1995]; captopril (not) [Wolz 1995]; EDTA (reversed by Zn2+) [Wolz 1995]; 3,4-dichloroisocoumarin; iodoacetate; no inhibition by phosphoramidon; PMSF, pepstatin; soybean trypsin inhibitor [Wolz 1995]; actinonin [Bertenshaw 2001, Bylander 2007, Gao 2009, Gao 2010, Kaushal 2013, Keiffer 2014, Sato 2015]; Pro-Leu-Gly-hydroxamate [Bertenshaw 2001]; Zn2+ (zinc endopeptidase) [Ishmael 2001]; CGS 27023A [Bylander 2007]; CONA 65 [Bylander 2007]; CONA 68 [Bylander 2007]; CONA 71 [Bylander 2007]; CONA 73 [Bylander 2007]; doxycycline [Bylander 2007]; GM6001 (Ilomastat) [Bylander 2007]; homophenylalanine hydroxamate [Bylander 2007]; Pro-Leu-Gly hydroxamate [Bylander 2007]; TNF-alpha processing enzyme inhibitor (TAPI-2) [Bylander 2007]; tyrosine hydroxamate [Bylander 2007]; actinonin (in a mouse model of sepsis induced by cecal ligation puncture that results in elevated levels of serum interleukin 1beta, meprin inhibitor actinonin significantly reduces levels of serum interleukin 1beta) [Herzog 2009]; actinonin (a hydroxamate derivate and naturally occurring compound produced in actinomycetes. Hydroxamate inhibitors chelate the zinc ion in the active site) [Prox 2015]; EDTA (a common inhibitor of several astacin metalloproteases) [Chaudhuri 2018]
IC50 in Mus musculus: 0.0033 mM for CONA 65 [Bylander 2007]; 0.008 mM for CGS 27023A [Bylander 2007]; 0.04 mM for CONA 68 [Bylander 2007]; 0.18 mM for actinonin [Bylander 2007]; 0.25 mM for CONA 71 [Bylander 2007]; 0.31 mM for CONA 73 [Bylander 2007]; 0.6 mM for GM6001 (Ilomastat) [Bylander 2007]; 0.8 mM for homophenylalanine hydroxamate [Bylander 2007]; 0.8 mM for TNF-alpha processing enzyme inhibitor [Bylander 2007]; 1.1 mM for tyrosine hydroxamate [Bylander 2007]; 16 mM for Pro-Leu-Gly hydroxamate [Bylander 2007]; 20 mM for doxycycline [Bylander 2007]
KM in Mus musculus: 0.174 mM for Arg-Pro-Pro-Gly-(4-nitro)Phe-Arg-Pro-Phe-Arg [Wolz 1994, Wolz 1995]; 0.182 mM for Arg-Pro-Pro-Gly-(4-nitro)Phe-Lys-Pro-Phe-Arg [Wolz 1994, Wolz 1995]; 0.183 mM for 2-Aminobenzoyl-Arg-Hyp-Gly-Phe-Ser-Pro-(4-nitro)Phe-Arg [Wolz 1994, Wolz 1995]; 0.22 mM for 2-Aminobenzoyl-Arg-Gly-Pro-Phe-Ser-Pro-(4-nitro)Phe-Arg [Wolz 1994, Wolz 1995]; 0.226 mM for Arg-Pro-Pro-Gly-(4-nitro)Phe-Phe-Pro-Phe-Arg [Wolz 1994, Wolz 1995]; 0.29 mM for Arg-Pro-Pro-Gly-(4-nitro)Phe-Ser-Pro-Phe-Arg [Wolz 1994, Wolz 1995]; 0.296 mM for 2-Aminobenzoyl-Arg-Pro-Ile-Phe-Ser-Pro-(4-nitro)Phe-Arg [Wolz 1994, Wolz 1995]; 0.331 mM for Arg-Pro-Pro-Gly-(4-nitro)Phe-Ala-Pro-Phe-Arg [Wolz 1994, Wolz 1995]; 0.402 mM for 2-Aminobenzoyl-Arg-Pro-Gly-Lys-Ser-Pro-(4-nitro)Phe-Arg [Wolz 1994, Wolz 1995]; 1.22 mM for 2-Aminobenzoyl-Arg-Pro-Gly-Glu-Ser-Pro-(4-nitro)Phe-Arg [Wolz 1994, Wolz 1995]; 1.38 mM for 2-Aminobenzoyl-Arg-Pro-Gly-Ala-Ser-Pro-(4-nitro)Phe-Arg [Wolz 1994, Wolz 1995]; 2.46 mM for 2-Aminobenzoyl-Arg-Pro-Gly-Leu-Ser-Pro-(4-nitro)Phe-Arg [Wolz 1994, Wolz 1995]; 0.0121 mM for bradykinin (pH 7.5, 37°C, mutant Y226F) [Doll 2002]; 0.0163 mM for bradykinin (pH 7.5, 37°C, wild-type) [Doll 2002]; 0.116 mM for gastri-releasing peptide-(14-27) (pH 7.5, 37°C) [Bertenshaw 2001]; 0.118 mM for Substance P (pH 7.5, 37°C) [Bertenshaw 2001]; 0.12 mM for valosin (pH 7.5, 37°C) [Bertenshaw 2001]; 0.11 mM for cholecystokinin 8-sulfate (pH 7.5, 37°C, mutant Y199K) [Villa 2003]; 0.23 mM for cholecystokinin 8-sulfate (pH 7.5, 37°C, mutant F161R) [Villa 2003]; 0.29 mM for cholecystokinin 8-sulfate (pH 7.5, 37°C, mutant P228K) [Villa 2003]; 0.44 mM for gastrin 17 (pH 7.5, 37°C, mutant Y199K) [Villa 2003]; 0.49 mM for cholecystokinin 8-sulfate (pH 7.5, 37°C) [Villa 2003]; 0.0223 mM for alpha-MSH (meprin A hydrolysis in 20 mM Tris-HCl, 150 mM NaCl, pH 7.5 between 8-30 min) [Bylander 2007]; 0.0296 mM for protein GRP (meprin A hydrolysis in 20 mM Tris-HCl, 150 mM NaCl, pH 7.5 between 8-30 min) [Bylander 2007]; 0.0306 mM for Substance P (meprin A hydrolysis in 20 mM Tris-HCl, 150 mM NaCl, pH 7.5 between 8-30 min) [Bylander 2007]; 0.0672 mM for protein PTH12-34 (meprin A hydrolysis in 20 mM Tris-HCl, 150 mM NaCl, pH 7.5 between 8-30 min) [Bylander 2007]; 0.101 mM for bradykinin (meprin A hydrolysis in 20 mM Tris-HCl, 150 mM NaCl, pH 7.5 between 8-30 min) [Bylander 2007]; 0.111 mM for secretin (meprin A hydrolysis in 20 mM Tris-HCl, 150 mM NaCl, pH 7.5 between 8-30 min) [Bylander 2007]; 0.156 mM for luteinizing hormone releasing hormone LHRH (meprin A hydrolysis in 20 mM Tris-HCl, 150 mM NaCl, pH 7.5 for between 8-30 min) [Bylander 2007]
KM in Mus musculus: Michaelis-Menten enzyme kinetics, overview [Niyitegeka 2015]
kcat in Mus musculus: 1.1 s-1 for 2-Aminobenzoyl-Arg-Gly-Pro-Phe-Ser-Pro-(4-nitro)Phe-Arg [Wolz 1994, Wolz 1995]; 2.4 s-1 for 2-Aminobenzoyl-Arg-Pro-Gly-Lys-Ser-Pro-(4-nitro)Phe-Arg [Wolz 1994, Wolz 1995]; 4.9 s-1 for 2-Aminobenzoyl-Arg-Pro-Gly-Glu-Ser-Pro-(4-nitro)Phe-Arg [Wolz 1994, Wolz 1995]; 5 s-1 for Arg-Pro-Pro-Gly-(4-nitro)Phe-Lys-Pro-Phe-Arg [Wolz 1994, Wolz 1995]; 7.6 s-1 for Arg-Pro-Pro-Gly-(4-nitro)Phe-Phe-Pro-Phe-Arg [Wolz 1994, Wolz 1995]; 12 s-1 for 2-Aminobenzoyl-Arg-Pro-Gly-Leu-Ser-Pro-(4-nitro)Phe-Arg [Wolz 1994, Wolz 1995]; 19.6 s-1 for Arg-Pro-Pro-Gly-(4-nitro)Phe-Arg-Pro-Phe-Arg [Wolz 1994, Wolz 1995]; 26.7 s-1 for 2-Aminobenzoyl-Arg-Hyp-Gly-Phe-Ser-Pro-(4-nitro)Phe-Arg [Wolz 1994, Wolz 1995]; 40.9 s-1 for Arg-Pro-Pro-Gly-(4-nitro)Phe-Ser-Pro-Phe-Arg [Wolz 1994, Wolz 1995]; 51.5 s-1 for Arg-Pro-Pro-Gly-(4-nitro)Phe-Ala-Pro-Phe-Arg [Wolz 1994, Wolz 1995]; 98.5 s-1 for 2-Aminobenzoyl-Arg-Pro-Gly-Ala-Ser-Pro-(4-nitro)Phe-Arg [Wolz 1994, Wolz 1995]; 133 s-1 for 2-Aminobenzoyl-Arg-Pro-Ile-Phe-Ser-Pro-(4-nitro)Phe-Arg [Wolz 1994, Wolz 1995]; 11.8 s-1 for secretin (pH 7.5, 37°C) [Bertenshaw 2001]; 17.4 s-1 for glucagon (pH 7.5, 37°C) [Bertenshaw 2001]; 18.8 s-1 for valosin (pH 7.5, 37°C) [Bertenshaw 2001]; 22 s-1 for bradykinin (pH 7.5, 37°C) [Bertenshaw 2001]; 3.8 s-1 for cholecystokinin 8-sulfate (pH 7.5, 37°C, mutant P228K) [Villa 2003]; 8.6 s-1 for cholecystokinin 8-sulfate (pH 7.5, 37°C) [Villa 2003]; 10.8 s-1 for gastrin 17 (pH 7.5, 37°C, mutant Y199K) [Villa 2003]; 13.4 s-1 for cholecystokinin 8-sulfate (pH 7.5, 37°C, mutant F161R) [Villa 2003]; 14.2 s-1 for cholecystokinin 8-sulfate (pH 7.5, 37°C, mutant Y199K) [Villa 2003]; 4.4 s-1 for secretin [Bylander 2007]; 10.5 s-1 for protein PTH12-34 [Bylander 2007]; 12.1 s-1 for Substance P [Bylander 2007]; 16.6 s-1 for bradykinin [Bylander 2007]; 24.6 s-1 for protein GRP [Bylander 2007]; 39.4 s-1 for protein LHRH [Bylander 2007]; 45.4 s-1 for alpha-MSH [Bylander 2007]
Specific activity in Mus musculus: 4.6673 mg azocasein/min/mg (untreated enzyme), 7.2512 mg azocasein/min/mg (trypsin-treated enzyme) [Kounnas 1991]; 0.095 µmol/min/mg (Tyr-Leu-Val-Cys(SO3-)-Gly-Glu-Arg-Gly) [Kounnas 1991]; 1.38 µmol/min/mg (oxidized insulin B-chain, trypsin-treated enzyme) [Kounnas 1991]; 4.54 µmol/min/mg (n-bradykinin) [Kounnas 1991]; 0.00363 µmol/min/mg (succinyl-Ala-Ala-Ala 4-nitroanilide) [Wolz 1994]; 3.25-13 mg azocasein/min/mg [Wolz 1995]; 2.9 µmol/min/mg (mutant Y226F) [Doll 2002]; 20.8 µmol/min/mg (wild-type) [Doll 2002]; 0.9 µmol/min/mg (mutant N152Q) [Kadowaki 2000]; 1.4 µmol/min/mg (mutant N426Q and N41Q) [Kadowaki 2000]; 1.6 µmol/min/mg (mutant N614Q) [Kadowaki 2000]; 2 µmol/min/mg (mutant N270Q) [Kadowaki 2000]; 2.1 µmol/min/mg (mutant N330Q) [Kadowaki 2000]; 2.2 µmol/min/mg (mutant N546Q) [Kadowaki 2000]; 2.4 µmol/min/mg (mutant N234Q) [Kadowaki 2000]; 3.2 µmol/min/mg (wild-type) [Kadowaki 2000]; 3.3 µmol/min/mg (mutant N553Q) [Kadowaki 2000]; 5.9 µmol/min/mg (mutant N452Q) [Kadowaki 2000]; 4.2 µmol/min/mg (specific activity of homo-oligomeric meprin A against PTH) [Bylander 2007]; 20500 µmol/min/mg (specific activity of homo-oligomeric meprin A against azocasein) [Bylander 2007]; 25000 µmol/min/mg (specific activity of homo-oligomeric meprin A against gelatin) [Bylander 2007]
Function in Mus musculus: malfunction (meprin inhibition elevates levels of natriuretic peptides in plasma and the vascular wall, decreases plaque volume and suppresses lipid deposition in carotid arteries, reduces production of reactive oxygen species and apoptosis (which are associated with atherosclerosis) in the vascular wall, and increases natriuretic peptide function on cell apoptosis, proliferation, and intracellular reactive oxygen species generation in the THP-1 cell line and primary vascular smooth muscle cells) [Gao 2009]; physiological function (meprin-alpha is capable of increasing lipopolysaccharide-induced production of cytokines in peripheral blood mononuclear cells, which is associated with the activation of nuclear factor-kappaB) [Gao 2010]; evolution (meprin A, is a membrane-associated neutral metalloendoprotease that belongs to the astacin family of zinc endopeptidases) [Kaushal 2013]; malfunction (altered localization and shedding of meprin A in places other than the apical membranes may be deleterious in vivo in acute tubular injury. Importance of a sheddase involved in the release of membrane-associated meprin A under pathological conditions) [Kaushal 2013]; metabolism (following ischemia-reperfusion- and cisplatin-induced acute kidney injury, meprin A is redistributed toward the basolateral plasma membrane, and the cleaved form of meprin A is excreted in the urine) [Kaushal 2013]; malfunction (monocytes from meprin knockout mice on a C57BL/6 background are less able to migrate through an MDCK cell monolayer than monocytes from their wild-type counterparts) [Bao 2013]; physiological function (the activity of meprin A enables monocytes to migrate through an epithelial barrier more readily allowing inflammatory molecules such as cytokines and monocytes to gain access to sites of injury. Meprin A impairs epithelial barrier function, enhances monocyte migration, and cleaves the tight junction protein occludin) [Bao 2013]; physiological function (meprins may impact kidney injury, in part, via modulation of protein kinase A signaling pathways, meprins are implicated in ischemia-reperfusion-induced renal injury and diabetic nephropathy. Meprin cleavage decreases the kinase activity of protein kinase A subunits Calpha, Cbeta1, and Cbeta2) [Niyitegeka 2015]; evolution (meprin metalloproteases belong to the astacin family of zinc endopeptidases and the metzincin superfamily) [Broder 2013a]; malfunction (mice lacking meprin alpha and meprin beta are significantly protected against renal ischaemia/reperfusion injury and bladder inflammation. Meprin alpha-knockout mice exhibit less renal damage compared with wild-type mice) [Broder 2013a]

References:
[Beynon 1981] Beynon, R.J.; Shannon, J.D.; Bond, J.S. Purification and characterization of a metallo-endoproteinase from mouse kidney (1981), Biochem. J., 199, 591-598.
[Butler 1987] Butler, P.E.; McKay, M.J.; Bond, J.S. Characterization of meprin, a membrane-bound metalloendopeptidase from mouse kidney (1987), Biochem. J., 241, 229-235.
[Dumermuth 1991] Dumermuth, E.; Sterchi, E.E.; Jiang, W.; Wolz, R.L.; Bond, J.S.; Flannery, A.V.; Beynon, R.J. The astacin family of metalloendopeptidases (1991), J. Biol. Chem., 266, 21381-21385.
[Barnes 1989] Barnes, K.; Ingram, J.; Kenny, A.J. Proteins of the kidney microvillar membrane. Structural and immunochemical properties of rat endopeptidase-2 and its immunohistochemical localization in tissues of rat and mouse (1989), Biochem. J., 264, 335-346.
[Kounnas 1991] Kounnas, M.Z.; Woltz, R.L.; Gorbea, C.M.; Bond, J.S. Meprin-A and -B. Cell surface endopeptidases of the mouse kidney (1991), J. Biol. Chem., 266, 17350-17357.
[Marchand 1994] Marchand, P.; Tang, J.; Bond, J.S. Membrane association and oligomeric organization of the alpha and beta subunits of mouse meprin A (1994), J. Biol. Chem., 269, 15388-15393.
[Wolz 1994] Wolz, R.L. A kinetic comparison of the homologous proteases astacin and meprin A (1994), Arch. Biochem. Biophys., 310, 144-151.
[Marchand 1995] Marchand, P.; Tang, J.; Johnson, G.D.; Bond, J.S. COOH-Terminal proteolytic processing of secreted and membrane forms of the alpha subunit of the metalloprotease meprin A. Requirement of the I domain for processing in the endoplasmic reticulum (1995), J. Biol. Chem., 270, 5449-5456.
[Wolz 1995] Wolz, R.L.; Bond, J.S. Meprins A and B (1995), Methods Enzymol., 248, 325-345.
[Doll 2002] Doll, B.A.; Villa, J.P.; Ishmael, F.T.; Bond, J.S. Zinc ligands in an astacin family metalloprotease meprin A (2002), Biol. Chem., 383, 1167-1173.
[Kadowaki 2000] Kadowaki, T.; Tsukuba, T.; Bertenshaw, G.P.; Bond, J.S. N-Linked oligosaccharides on the meprin A metalloprotease are important for secretion and enzymatic activity, but not for apical targeting (2000), J. Biol. Chem., 275, 25577-25584.
[Bertenshaw 2001] Bertenshaw, G.P.; Turk, B.E.; Hubbard, S.J.; Matters, G.L.; Bylander, J.E.; Crisman, J.M.; Cantley, L.C.; Bond, J.S. Marked differences between metalloproteases meprin A and B in substrate and peptide bond specificity (2001), J. Biol. Chem., 276, 13248-13255.
[Ishmael 2001] Ishmael, F.T.; Norcum, M.T.; Benkovic, S.J.; Bond, J.S. Multimeric structure of the secreted meprin A metalloproteinase and characterization of the functional protomer (2001), J. Biol. Chem., 276, 23207-23211.
[Villa 2003] Villa, J.P.; Bertenshaw, G.P.; Bond, J.S. Critical Amino Acids in the Active Site of Meprin Metalloproteinases for Substrate and Peptide Bond Specificity (2003), J. Biol. Chem., 278, 42545-42550.
[Mathew 2005] Mathew, R.; Futterweit, S.; Valderrama, E.; Tarectecan, A.A.; Bylander, J.E.; Bond, J.S.; Trachtman, H. Meprin-alpha in chronic diabetic nephropathy: interaction with the renin-angiotensin axis (2005), Am. J. Physiol. Renal Physiol., 289, F911-F921.
[Hengst 2004] Hengst, J.A.; Bond, J.S. Transport of meprin subunits through the secretory pathway: role of the transmembrane and cytoplasmic domains and oligomerization (2004), J. Biol. Chem., 279, 34856-34864.
[Ishmael 2006] Ishmael, S.S.; Ishmael, F.T.; Jones, A.D.; Bond, J.S. Protease domain glycans affect oligomerization, disulfide bond formation, and stability of the meprin A metalloprotease homooligomer (2006), J. Biol. Chem., 281, 37404-37415.
[Bylander 2007] Bylander, J.E.; Bertenshaw, G.P.; Matters, G.L.; Hubbard, S.J.; Bond, J.S. Human and mouse homo-oligomeric meprin A metalloendopeptidase: substrate and inhibitor specificities (2007), Biol. Chem., 388, 1163-1172.
[Herzog 2009] Herzog, C.; Haun, R.S.; Kaushal, V.; Mayeux, P.R.; Shah, S.V.; Kaushal, G.P. Meprin A and meprin alpha generate biologically functional IL-1beta from pro-IL-1beta (2009), Biochem. Biophys. Res. Commun., 379, 904-908.
[Banerjee 2009] Banerjee, S.; Oneda, B.; Yap, L.M.; Jewell, D.P.; Matters, G.L.; Fitzpatrick, L.R.; Seibold, F.; Sterchi, E.E.; Ahmad, T.; Lottaz, D.; Bond, J.S. MEP1A allele for meprin A metalloprotease is a susceptibility gene for inflammatory bowel disease (2009), Mucosal Immunol., 2, 220-231.
[Gao 2009] Gao, P.; Guo, R.W.; Chen, J.F.; Chen, Y.; Wang, H.; Yu, Y.; Huang, L. A meprin inhibitor suppresses atherosclerotic plaque formation in ApoE-/- mice (2009), Atherosclerosis, 207, 84-92.
[Gao 2010] Gao, P.; Si, L.Y. Meprin-alpha metalloproteases enhance lipopolysaccharide-stimulated production of tumour necrosis factor-alpha and interleukin-1beta in peripheral blood mononuclear cells via activation of NF-kappaB (2010), Regul. Pept., 160, 99-105.
[Kaushal 2013] Kaushal, G.P.; Haun, R.S.; Herzog, C.; Shah, S.V. Meprin A metalloproteinase and its role in acute kidney injury (2013), Am. J. Physiol. Renal Physiol., 304, F1150-F1158.
[Bao 2013] Bao, J.; Yura, R.E.; Matters, G.L.; Bradley, S.G.; Shi, P.; Tian, F.; Bond, J.S. Meprin A impairs epithelial barrier function, enhances monocyte migration, and cleaves the tight junction protein occludin (2013), Am. J. Physiol. Renal Physiol., 305, F714-F726.
[Niyitegeka 2015] Niyitegeka, J.M.; Bastidas, A.C.; Newman, R.H.; Taylor, S.S.; Ongeri, E.M. Isoform-specific interactions between meprin metalloproteases and the catalytic subunit of protein kinase A: significance in acute and chronic kidney injury (2015), Am. J. Physiol. Renal Physiol., 308, F56-68.
[Broder 2013a] Broder, C.; Becker-Pauly, C. The metalloproteases meprin alpha and meprin beta: Unique enzymes in inflammation, neurodegeneration, cancer and fibrosis (2013), Biochem. J., 450, 253-264.
[Hirano 2012] Hirano, M.; Ma, B.; Kawasaki, N.; Oka, S.; Kawasaki, T. Role of interaction of mannan-binding protein with meprins at the initial step of complement activation in ischemia/reperfusion injury to mouse kidney (2012), Glycobiology, 22, 84-95.
[Keiffer 2014] Keiffer, T.R.; Bond, J.S. Meprin metalloproteases inactivate interleukin 6 (2014), J. Biol. Chem., 289, 7580-7588.
[Prox 2015] Prox, J.; Arnold, P.; Becker-Pauly, C. Meprin alpha and meprin beta: procollagen proteinases in health and disease (2015), Matrix Biol., 44-46, 7-13.
[Broder 2013b] Broder, C.; Arnold, P.; Vadon-Le Goff, S.; Konerding, M.A.; Bahr, K.; Mueller, S.; Overall, C.M.; Bond, J.S.; Koudelka, T.; Tholey, A.; Hulmes, D.J.; Moali, C.; Becker-Pauly, C. Metalloproteases meprin ? and meprin ? are C- and N-procollagen proteinases important for collagen assembly and tensile strength (2013), Proc. Natl. Acad. Sci. USA, 110, 14219-14224.
[Chaudhuri 2018] Chaudhuri, A.; Chakraborty, S. Structure-activity relationship of astacin metalloproteases A comparative study using EDTA (2018), Curr. Enzyme Inhib., 14, 131-140 .
[Sato 2015] Sato, Y.; Kobayashi, D.; Kohno, T.; Kidani, Y.; Prox, J.; Becker-Pauly, C.; Hattori, M. Determination of cleavage site of Reelin between its sixth and seventh repeat and contribution of meprin metalloproteases to the cleavage (2015), J. Biochem., 159, 305-312 .